Tab1 (MGI:MGI:1913763)
Organism: Mus musculus
Type: Gene Ontology causal activity model

Annotated activities:
- Tab1 has kinase activator activity [PMID 12464436]
- Tab1 acts causally upstream of or within cardiac septum development [PMID 25807483]
- Tab1 acts causally upstream of or within lung development [PMID 12464436]
- Tab1 acts causally upstream of or within in utero embryonic development [PMID 12464436]
- Tab1 acts causally upstream of or within heart morphogenesis [PMID 12464436]
- Tab1 acts causally upstream of or within positive regulation of MAPK cascade (input Map3k7) [PMID 12464436]
- Tab1 acts causally upstream of or within coronary vasculature development [PMID 25807483]
- Tab1 acts causally upstream of or within aorta development [PMID 25807483]
- Tab1 acts causally upstream of or within transforming growth factor beta receptor signaling pathway [PMID 12464436]